bisphenol A
Labeo rohita, Comparative Toxicogenomics Database, MeSH C006780

Bisphenol A results in increased expression of mRNA:
- CYP19A1B (PMID 29654925)

Bisphenol A results in increased expression of protein:
- CYP19A1B (PMID 29654925)

Interactions in context:
- Fulvestrant inhibits the reaction [bisphenol A results in increased expression of CYP19A1B mRNA] (PMID 29654925)
- Fulvestrant inhibits the reaction [bisphenol A results in increased expression of CYP19A1B protein] (PMID 29654925)

Effects on cell and tissue processes:
- bisphenol A results in increased positive regulation of estrogen biosynthetic process, in Brain (PMID 29654925)
- [bisphenol A results in increased positive regulation of estrogen biosynthetic process] which results in increased chemical synthesis of Estradiol, in Brain (PMID 29654925)
- [bisphenol A results in increased positive regulation of estrogen biosynthetic process] which results in increased metabolism of Testosterone, in Brain (PMID 29654925)
- Fulvestrant inhibits the reaction [bisphenol A results in increased positive regulation of estrogen biosynthetic process], in Brain (PMID 29654925)
- Fulvestrant inhibits the reaction [[bisphenol A results in increased positive regulation of estrogen biosynthetic process] which results in increased chemical synthesis of Estradiol], in Brain (PMID 29654925)
- Fulvestrant inhibits the reaction [[bisphenol A results in increased positive regulation of estrogen biosynthetic process] which results in increased metabolism of Testosterone], in Brain (PMID 29654925)
